Organism: Staphylococcus haemolyticus (strain JCSC1435)

Sub-pathway: L-valine from pyruvate
Step 2 of 4: Ketol-acid reductoisomerase (NADP(+)), gene ilvC (SH0977), UniProt Q4L7T9, EC 1.1.1.86
  (2R)-2,3-dihydroxy-3-methylbutanoate + NADP(+) = (2S)-2-acetolactate + NADPH + H(+) [RHEA:22068]
  (2R,3R)-2,3-dihydroxy-3-methylpentanoate + NADP(+) = (S)-2-ethyl-2-hydroxy-3-oxobutanoate + NADPH + H(+) [RHEA:13493]
  Cofactors: Mg(2+)
  Function: Involved in the biosynthesis of branched-chain amino acids (BCAA). Catalyzes an alkyl-migration followed by a ketol-acid reduction of (S)-2-acetolactate (S2AL) to yield (R)-2,3-dihydroxy-isovalerate. In the isomerase reaction, S2AL is rearranged via a Mg-dependent methyl migration to produce 3-hydroxy-3-methyl-2-ketobutyrate (HMKB). In the reductase reaction, this 2-ketoacid undergoes a metal-dependent reduction by NADPH to yield (R)-2,3-dihydroxy-isovalerate.
  Evidence for the pathway: by sequence model
Step 3 of 4: Dihydroxy-acid dehydratase, gene ilvD (SH0980), UniProt Q4L7T6, EC 4.2.1.9
  (2R)-2,3-dihydroxy-3-methylbutanoate => 3-methyl-2-oxobutanoate + H2O [RHEA:24809]
  (2R,3R)-2,3-dihydroxy-3-methylpentanoate => (S)-3-methyl-2-oxopentanoate + H2O [RHEA:27694]
  Cofactors: [2Fe-2S] cluster, Mg(2+)
  Evidence for the pathway: by sequence model

Pathway: L-valine biosynthesis (amino-acid biosynthesis) in Staphylococcus haemolyticus (strain JCSC1435).
